Organism: Homo sapiens

Regulation collected from pathway and interaction resources:
1. FOXO1 (Forkhead box protein O1) represses transcription of [this gene product] [Pavlidis2021; PMID 22810813]

Intercellular roles and location: intracellular

Target: GCDH
Identifier: Q92947
Protein name: Glutaryl-CoA dehydrogenase, mitochondrial